3,3-diphenylpropanoate
Rattus norvegicus, Comparative Toxicogenomics Database, MeSH C017258

Interactions in context:
- UGT2B1 protein results in increased glucuronidation of 3,3-diphenylpropanoate (PMID 8302279)
